MNXR108301: N-methylhexanamide amidohydrolase

Reaction: hexanoate (MNXM1653) + methylamine (MNXM255) = N-methylhexanamide (MNXM4737) + H2O (WATER)
Mass and charge balanced.
Compounds:
- hexanoate (MNXM1653; chebi:17120), C6H11O2, charge -1, SMILES CCCCCC(=O)[O-]
- methylamine (MNXM255; chebi:59338), CH6N, charge 1, SMILES [H]C([H])([H])[N+]([H])([H])[H]
- N-methylhexanamide (MNXM4737; chebi:15860), C7H15NO, charge 0, SMILES CCCCCC(=O)NC
- H2O (WATER; mnx:WATER), H2O, charge 0, SMILES [H]O[H]
EC numbers: 3.5.1.39 (alkylamidase)

The same reaction in each source database:
- KEGG R03620 (N-methylhexanamide amidohydrolase): N-Methylhexanamide + H2O <=> Hexanoic acid + Methylamine
- MetaCyc ALKYLAMIDASE-RXN: H2O + N-methylhexanamide => methylamine + hexanoate
- Rhea 20081: N-methylhexanamide + H2O = hexanoate + methylamine
- ModelSEED rxn02584 (N-Methylhexanamide amidohydrolase; N-methylhexanamide amidohydrolase; R03620; alkylamidase): H2O + N-Methylhexanamide = Methanamine + Hexanoate
